TMED1 (transmembrane emp24 protein transport domain containing 1)
Signalling relations curated in SPIKE. Organism: Homo sapiens.

- Interacts with: SMAD3 (IP) [PMID 15231748, 16189514]